Pathway figure: Inactivation of Hedgehog signal transduction in adult astrocytes results in region-specific blood–brain barrier defects
Paper: Inactivation of Hedgehog signal transduction in adult astrocytes results in region-specific blood–brain barrier defects. Hui Wang, et al. Proc Natl Acad Sci U S A. 2021 Aug 24;118(34):e2017779118. PMC8403837, F6

Caption: Model illustrating the regional impact of inactivating Hh signaling in adult astrocytes on the BBB. (Left) Intact Hh signaling in astrocytes. (1) Binding of Shh to the Ptch1 receptor (purple) on astrocytes relieves inhibition on Smo (pink) and activates downstream Hh signaling targets, including Gli1 (indicated by green astrocyte endfoot). (2) Intact TJ between ECs presents a physical barrier to the paracellular diffusion of plasma components into the CNS. (3) Transcytosis of plasma proteins (e.g., albumin; blue/purple bubbles) is suppressed in CNS ECs under normal conditions in comparison to peripheral vessels (see enlarged illustration). (Right) Blocked Hh signaling in astrocytes. (4) Genetic or pharmacologic inhibition of Smo in astrocytes prevents pathway activation and expression of downstream factors (i.e., Gli1) (indicated by gray astrocyte endfoot). (5) The paracellular TJ barrier remains intact in cells with blocked astrocytic Hh signaling. (6) Inhibition of astrocytic Hh signaling results in increased transcytosis (see enlarged illustration) and accumulation of plasma proteins in the CNS parenchyma of the hypothalamus and spinal cord but not the cortex. Image created with BioRender.com.
